Selenocysteinyl-tRNA(Sec) biosynthesis in Shigella dysenteriae serotype 1 (strain Sd197)

Class: Aminoacyl-tRNA biosynthesis

Sub-pathway: L-seryl-tRNA(Sec) from L-serine and tRNA(Sec)
Step 1 of 1: Serine--tRNA ligase, gene serS (SDY_2368), UniProt Q32E12, EC 6.1.1.11
  tRNA(Ser) + L-serine + ATP = L-seryl-tRNA(Ser) + AMP + diphosphate + H(+) [RHEA:12292]
  tRNA(Sec) + L-serine + ATP = L-seryl-tRNA(Sec) + AMP + diphosphate + H(+) [RHEA:42580]
  Location: Cytoplasm
  Evidence for the pathway: by sequence model

Sub-pathway: selenocysteinyl-tRNA(Sec) from L-seryl-tRNA(Sec) (bacterial route)
Step 1 of 1: L-seryl-tRNA(Sec) selenium transferase, gene selA (SDY_4212), UniProt Q328Y9, EC 2.9.1.1
  L-seryl-tRNA(Sec) + selenophosphate + H(+) = L-selenocysteinyl-tRNA(Sec) + phosphate [RHEA:22728]
  Cofactors: pyridoxal 5'-phosphate
  Location: Cytoplasm
  Evidence for the pathway: by sequence model
